TMH11 (SGD:S000003845)
Organism: Saccharomyces cerevisiae S288C
Type: Gene Ontology causal activity model

Annotated activities:
- TMH11 has no recorded molecular function [no data found: GO_REF:0000015]
- TMH11 has no recorded biological process [no data found: GO_REF:0000015]
Other statements:
- TMH11 (located in mitochondrion) [high throughput direct assay: PMID 16823961]